Reaction: 2 2-oxoglutarate + (-)-4'-methoxycyclopeptine + 2 O2 = 2 CO2 + (-)-4'-methoxycyclopenine + 2 succinate + H2O
Mass and charge balanced.
Compounds:
- 2-oxoglutarate (MNXM1368744; chebi:16810), C5H4O5, charge -2, SMILES O=C([O-])CCC(=O)C(=O)[O-]
- (-)-4'-methoxycyclopeptine (MNXM164275; chebi:193537), C18H18N2O3, charge 0, SMILES COC1=CC=C(C[C@H]2C(=O)NC3=C(C=CC=C3)C(=O)N2C)C=C1
- O2 (MNXM735438; chebi:15379), O2, charge 0, SMILES O=O
- CO2 (MNXM13; chebi:16526), CO2, charge 0, SMILES O=C=O
- (-)-4'-methoxycyclopenine (MNXM163929; chebi:193535), C18H16N2O4, charge 0, SMILES COC1=CC=C([C@H]2O[C@]23C(=O)NC2=CC=CC=C2C(=O)N3C)C=C1
- succinate (MNXM25; chebi:30031), C4H4O4, charge -2, SMILES O=C([O-])CCC(=O)[O-]
- H2O (WATER; mnx:WATER), H2O, charge 0, SMILES [H]O[H]

The same reaction in each source database:
- MetaCyc: 4'-methoxycyclopeptine + 2 2-oxoglutarate + 2 dioxygen => (-)-4'-methoxycyclopenine + 2 succinate + 2 CO2 + H2O

Names: (-)-cyclopenine synthase
EC numbers: 1.14.11.81 ((-)-cyclopenine synthase)
Source identifiers: MetaCyc RXN-23371
MetaNetX MNXR200006
